iECBD_1354: Murein Biosynthesis
Organism: Escherichia coli 'BL21-Gold(DE3)pLysS AG'
15 reactions and 10 genes.

- 2 Undecaprenyl-diphospho-N-acetylmuramoyl-(N-acetylglucosamine)-L-ala-D-glu-meso-2,6-diaminopimeloyl-D-ala-D-ala [cytosol] → 2 H+ [cytosol] + Two linked disacharide pentapeptide murein units (uncrosslinked, middle of chain) [periplasm] + 2 Undecaprenyl diphosphate [cytosol]. Murein polymerizing transglycosylase, encoded by (ECBD_0351 and ECBD_2531) or (ECBD_3470 and ECBD_2531) or (ECBD_2531 and ECBD_1167).
- Two linked disacharide pentapeptide murein units (uncrosslinked, middle of chain) → D-Alanine + Two disacharide linked murein units, pentapeptide crosslinked tetrapeptide (A2pm->D-ala) (middle of chain) in the periplasm. Murein crosslinking transpeptidase 1A:(A2pm->D-ala) (periplasm), encoded by ECBD_3533 or ECBD_3016 or ECBD_3470 or ECBD_0351.
- H2O + Two disacharide linked murein units, pentapeptide crosslinked tetrapeptide (A2pm->D-ala) (middle of chain) → D-Alanine + Two disacharide linked murein units, tetrapeptide corsslinked tetrapeptide (A2pm->D-ala) (middle of chain) in the periplasm. Murein D,D-carboxypeptidase (murein5px4p) (periplasm) (EC 3.4.16.4), encoded by ECBD_3019 or ECBD_0560 or ECBD_2784 or ECBD_1647.
- H2O + Two disacharide linked murein units, pentapeptide crosslinked tetrapeptide (A2pm->D-ala) (middle of chain) → D-Alanyl-D-alanine + Two disacharide linked murein units, tripeptide crosslinked tetrapeptide (A2pm->D-ala) (middle of chain) in the periplasm. Murein L,D-carboxypeptidase (murein5px4p) (periplasm) (EC 3.4.17.13), no gene assigned.
- Two linked disacharide pentapeptide murein units (uncrosslinked, middle of chain) → D-Alanyl-D-alanine + Two disacharide linked murein units, pentapeptide corsslinked tripeptide (A2pm->A2pm) (middle of chain) in the periplasm. Murein crosslinking transpeptidase 1B:(A2pm->A2pm) (periplasm), encoded by ECBD_3470 or ECBD_0351.
- H2O + Two disacharide linked murein units, pentapeptide corsslinked tripeptide (A2pm->A2pm) (middle of chain) → D-Alanyl-D-alanine + Two disacharide linked murein units, tripeptide crosslinked tripeptide (A2pm->A2pm) (middle of chain) in the periplasm. Murein L,D-carboxypeptidase (murein5px3p) (periplasm) (EC 3.4.17.13), no gene assigned.
- H2O + Two linked disacharide pentapeptide murein units (uncrosslinked, middle of chain) → D-Alanine + Two linked disacharide pentapeptide and tetrapeptide murein units (uncrosslinked, middle of chain) in the periplasm. Murein D,D-carboxypeptidase (murein5p5p) (periplasm) (EC 3.4.16.4), encoded by ECBD_3019 or ECBD_0560 or ECBD_2784 or ECBD_1647.
- H2O + Two linked disacharide pentapeptide and tetrapeptide murein units (uncrosslinked, middle of chain) → D-Alanine + Two linked disacharide tetrapeptide murein units (uncrosslinked, middle of chain) in the periplasm. Murein D,D-carboxypeptidase (murein5p4p) (periplasm) (EC 3.4.16.4), encoded by ECBD_3019 or ECBD_0560 or ECBD_2784 or ECBD_1647.
- H2O + Two linked disacharide tetrapeptide murein units (uncrosslinked, middle of chain) → D-Alanine + Two linked disacharide tetrapeptide and tripeptide murein units (uncrosslinked, middle of chain) in the periplasm. Murein L,D-carboxypeptidase (murein4p4p) (periplasm) (EC 3.4.17.13), no gene assigned.
- H2O + Two linked disacharide tetrapeptide and tripeptide murein units (uncrosslinked, middle of chain) → D-Alanine + Two linked disacharide tripeptide murein units (uncrosslinked, middle of chain) in the periplasm. Murein L,D-carboxypeptidase (murein4p3p) (periplasm) (EC 3.4.17.13), no gene assigned.
- H2O + Two linked disacharide pentapeptide murein units (uncrosslinked, middle of chain) → D-Alanyl-D-alanine + Two linked disacharide pentapeptide and tripeptide murein units (uncrosslinked, middle of chain) in the periplasm. Murein L,D-carboxypeptidase (murein5p5p) (periplasm) (EC 3.4.17.13), no gene assigned.
- H2O + Two linked disacharide pentapeptide and tripeptide murein units (uncrosslinked, middle of chain) → D-Alanine + Two linked disacharide tetrapeptide and tripeptide murein units (uncrosslinked, middle of chain) in the periplasm. Murein D,D-carboxypeptidase (murein5p3p) (periplasm) (EC 3.4.16.4), encoded by ECBD_3019 or ECBD_0560 or ECBD_2784 or ECBD_1647.
- Two linked disacharide pentapeptide murein units (uncrosslinked, middle of chain) [periplasm] + Undecaprenyl-diphospho-N-acetylmuramoyl-(N-acetylglucosamine)-L-ala-D-glu-meso-2,6-diaminopimeloyl-D-ala-D-ala [cytosol] → H+ [cytosol] + Three linked disacharide pentapeptide murein units (uncrosslinked, middle of chain) [periplasm] + Undecaprenyl diphosphate [cytosol]. Murein polymerizing transglycosylase 2 (three linked units), encoded by (ECBD_0351 and ECBD_2531) or (ECBD_3470 and ECBD_2531) or (ECBD_2531 and ECBD_1167).
- Three linked disacharide pentapeptide murein units (uncrosslinked, middle of chain) → 2 D-Alanine + Three disacharide linked murein units (pentapeptide crosslinked tetrapeptide (A2pm->D-ala) tetrapeptide corsslinked tetrapeptide (A2pm->D-ala)) (middle of chain) in the periplasm. Murein crosslinking transpeptidase 1A:(A2pm->D-ala) (periplasm), encoded by ECBD_3533 or ECBD_3016 or ECBD_0351 or ECBD_3470.
- H2O + Three disacharide linked murein units (pentapeptide crosslinked tetrapeptide (A2pm->D-ala) tetrapeptide corsslinked tetrapeptide (A2pm->D-ala)) (middle of chain) → D-Alanine + Three disacharide linked murein units (tetrapeptide crosslinked tetrapeptide (A2pm->D-ala) & tetrapeptide corsslinked tetrapeptide (A2pm->D-ala)) (middle of chain) in the periplasm. Murein D,D-carboxypeptidase (murein5px4px4p) (periplasm) (EC 3.4.16.4), encoded by ECBD_3019 or ECBD_0560 or ECBD_2784 or ECBD_1647.

Genes: ECBD_3533, ECBD_3016, ECBD_3470, ECBD_0351, ECBD_3019, ECBD_0560, ECBD_2784, ECBD_1647, ECBD_2531, ECBD_1167